dTDP-L-daunosamine biosynthesis

Organisms with evidence: Escherichia coli str. K-12 substr. MG1655, Saccharopolyspora spinosa, Haloferax volcanii, Streptomyces antibioticus, Saccharopolyspora erythraea NRRL 2338, Escherichia coli, Streptomyces sp. KCTC 0041BP, Aneurinibacillus thermoaerophilus, Streptomyces venezuelae, Actinoalloteichus caeruleus, Streptomyces argillaceus, Streptomyces ravidus, Streptomyces fradiae, Streptomyces peucetius subsp. caesius, Sulfurisphaera tokodaii, Micromonospora megalomicea, Streptomyces venezuelae ATCC 10712, Arabidopsis thaliana, Streptomyces peucetius
Source: MetaCyc
The source copy stores no step order; order and directions below are inferred from shared metabolites.

Steps:
1. dTTP + α-D-glucopyranose 1-phosphate + H+ => dTDP-α-D-glucose + diphosphate (EC 2.7.7.24; DTDPGLUCOSEPP-RXN)
   enzyme: dTDP-glucose pyrophosphorylase [Escherichia coli], encoded by rffH (b3789); located in cytosol
   enzyme: glucose-1-phosphate thymidylyltransferase [Saccharopolyspora spinosa], encoded by gtt (Q93EK1)
   enzyme: glucose-1-phosphate thymidylyltransferase [Haloferax volcanii], encoded by agl11 (HVO_2057)
   enzyme: glucose-1-phosphate thymidylyltransferase [Streptomyces antibioticus], encoded by oleS (Q9RR29)
   enzyme: glucose-1-phosphate thymidylyltransferase [Saccharopolyspora erythraea], encoded by rfbA (A4FPS2)
   enzyme: glucose-1-phosphate thymidylyltransferase [Escherichia coli], encoded by rmlA (Q6E7F3)
   enzyme: glucose-1-phosphate thymidylyltransferase [Streptomyces sp. KCTC 0041BP], encoded by gerD (Q331R2)
   enzyme: glucose-1-phosphate thymidylyltransferase [Aneurinibacillus thermoaerophilus], encoded by rmlA (Q6T1W3)
   enzyme: glucose-1-phosphate thymidylyltransferase [Streptomyces venezuelae], encoded by desIII (Q9ZGH2), jadQ
   enzyme: glucose-1-phosphate thymidylyltransferase [Actinoalloteichus caeruleus], encoded by novV (Q9L9E6)
   enzyme: dTDP-glucose pyrophosphorylase [Escherichia coli], encoded by rfbA (b2039); cofactors: Mg2+; inhibited by UDP-D-glucose (competitive), diphosphate, dTDP-β-L-rhamnose, dTDP-α-D-glucose; located in cytosol
   enzyme: glucose-1-phosphate thymidylyltransferase, gene not recorded
   enzyme: glucose-1-phosphate thymidylyltransferase [Streptomyces argillaceus], encoded by mtmD (Q194R4)
   enzyme: glucose-1-phosphate thymidylyltransferase [Streptomyces ravidus], encoded by ravd (D1H0J0)
   enzyme: glucose-1-phosphate thymidylyltransferase [Streptomyces fradiae], encoded by tylA1 (Q54143)
   enzyme: glucose-1-phosphate thymidylyltransferase [Streptomyces peucetius subsp. caesius], encoded by dnmL (C6K8M0)
   enzyme: glucose-1-phosphate thymidylyltransferase [Sulfolobus tokodaii], encoded by ST0452 (STK_04520); cofactors: Mg2+
   enzyme: glucose-1-phosphate thymidylyltransferase [Micromonospora megalomicea], encoded by megL
2. dTDP-α-D-glucose => H2O + dTDP-4-dehydro-6-deoxy-α-D-glucopyranose (EC 4.2.1.46; DTDPGLUCDEHYDRAT-RXN)
   enzyme: dTDP-glucose 4,6-dehydratase [Streptomyces sp. KCTC 0041BP], encoded by gerE (Q331R3); cofactors: NAD+
   enzyme: dTDP-glucose 4,6-dehydratase [Escherichia coli], encoded by rmlB (Q6E7F4)
   enzyme: dTDP-glucose 4,6-dehydratase [Aneurinibacillus thermoaerophilus], encoded by rmlB (Q6T1W2)
   enzyme: dTDP-glucose 4,6-dehydratase [Streptomyces venezuelae], encoded by desIV (Q9ZGH3), jadT (Q939Q5)
   enzyme: dTDP-glucose 4,6-dehydratase [Actinoalloteichus caeruleus], encoded by novT (Q9L9E8)
   enzyme: dTDP-glucose 4,6-dehydratase, gene not recorded
   enzyme: dTDP-glucose 4,6-dehydratase [Streptomyces fradiae], encoded by tylA2 (Q54144)
   enzyme: dTDP-glucose 4,6-dehydratase [Escherichia coli], encoded by rfbB (b2041); cofactors: NAD+; inhibited by R'C(R)SH, dTDP-6-deoxy-α-D-glucose (competitive); located in cytosol
   enzyme: dTDP-glucose 4,6-dehydratase [Streptomyces argillaceus], encoded by mtmE (Q194R3)
   enzyme: dTDP-D-glucose 4,6-dehydratase [Streptomyces peucetius subsp. caesius], encoded by dnmM (Q9R5L1); cofactors: NAD+
   enzyme: dTDP-glucose 4,6-dehydratase [Streptomyces ravidus], encoded by ravE (D1H0J1); cofactors: NAD+
   enzyme: dTDP-glucose 4,6-dehydratase [Streptomyces antibioticus], encoded by oleE (Q9RR28)
   enzyme: dTDP-glucose-4,6-dehydratase [Haloferax volcanii], encoded by agl12 (HVO_2059)
   enzyme: dTDP-glucose 4,6-dehydratase [Saccharopolyspora erythraea], encoded by gdh (Q54116); cofactors: NAD+; inhibited by dTTP (competitive), dTDP (competitive)
   enzyme: dTDP-glucose 4,6-dehydratase [Escherichia coli], encoded by rffG (b3788); cofactors: NAD+; located in cytosol
   enzyme: dTDP-glucose 4,6-dehydratase [Saccharopolyspora spinosa], encoded by gdh (Q93EK0); activated by NAD+
   enzyme: dTDP-glucose 4,6-dehydratase [Micromonospora megalomicea], encoded by megM
3. dTDP-4-dehydro-6-deoxy-α-D-glucopyranose => dTDP-4-dehydro-β-L-rhamnose (EC 5.1.3.13; DTDPDEHYDRHAMEPIM-RXN)
   enzyme: dTDP-4-dehydrorhamnose 3,5-epimerase [Escherichia coli], encoded by rfbC (b2038); located in cytosol
   enzyme: dTDP-4-dehydrorhamnose 3,5-epimerase [Streptomyces peucetius subsp. caesius], encoded by dnmU (O33707)
   enzyme: dTDP-4-keto-6-deoxyglucose 3,5-epimerase [Saccharopolyspora spinosa], encoded by epi (Q93EK2)
   enzyme: dTDP-4-dehydro-6-deoxy-glucose-3,5-epimerase [Haloferax volcanii], encoded by agl13 (HVO_2056)
   enzyme: dTDP-α-L-rhamnose synthase [Arabidopsis thaliana], encoded by UER1 (At1g63000)
   enzyme: dTDP-4-dehydro-6-deoxy-α-D-glucose 3,5-epimerase [Actinoalloteichus caeruleus], encoded by novW (Q9L9E5)
4. dTDP-4-dehydro-β-L-rhamnose => dTDP-3,4-didehydro-2,6-dideoxy-β-L-glucose + H2O (EC 4.2.1.-; RXN-18005)
   enzyme: dTDP-4-dehydro-β-L-rhamnose 2,3-dehydratase [Streptomyces peucetius], encoded by dnmT (P95833)
5. dTDP-3,4-didehydro-2,6-dideoxy-β-L-glucose + L-glutamate => dTDP-3-amino-4-dehydro-2,3,6-trideoxy-β-L-glucose + 2-oxoglutarate (EC 2.6.1.-; RXN-18004)
   enzyme: dTDP-3,4-didehydro-2,6-dideoxy-β-L-glucose 3-aminotranferase [Streptomyces peucetius], encoded by dnmJ (P25048)
6. dTDP-3-amino-4-dehydro-2,3,6-trideoxy-β-L-glucose + NADPH + H+ => dTDP-L-daunosamine + NADP+ (EC 1.1.1.-; RXN-18003)
   enzyme: dTDP-3-amino-4-dehydro-2,3,6-trideoxy-β-L-glucose 4-ketoreductase [Streptomyces peucetius], encoded by dnmV (O33708)

Genes (40): rffH, gtt, agl11, oleS, rfbA, rmlA, gerD, desIII, novV, mtmD, ravd, tylA1, dnmL, ST0452, megL, jadQ, gerE, rmlB, desIV, novT, tylA2, rfbB, jadT, mtmE, dnmM, ravE, oleE, agl12, gdh, rffG, megM, rfbC, dnmU, epi, agl13, UER1, novW, dnmT, dnmJ, dnmV

Identifier: PWY-7814
Pathway class: dTDP-sugar Biosynthesis
Expected taxonomic range: Streptomycetaceae
